Ortholog: nicotine N-demethylase
KEGG ortholog K25580
Symbol: CYP82E

## Reactions catalysed
* Nicotine <=> Nornicotine (R06738)

## Pathways
* Tropane, piperidine and pyridine alkaloid biosynthesis (map00960)
* Biosynthesis of secondary metabolites (map01110)
